Participants:
- all-trans-violaxanthin: CHEBI:35288; formula C40H56O4, charge 0; SMILES CC(/C=C/C=C(C)/C=C/[C@@]12O[C@]1(C)C[C@@H](O)CC2(C)C)=C\C=C\C=C(C)\C=C\C=C(C)\C=C\[C@@]12O[C@]1(C)C[C@@H](O)CC2(C)C
- L-ascorbate: CHEBI:38290; formula C6H7O6, charge -1; SMILES O=C1O[C@H]([C@@H](O)CO)C([O-])=C1O
- all-trans-antheraxanthin [antheraxanthin]: CHEBI:27867; formula C40H56O3, charge 0; SMILES CC1=C(/C=C/C(C)=C/C=C/C(C)=C/C=C/C=C(C)/C=C/C=C(C)/C=C/[C@@]23O[C@]2(C)C[C@@H](O)CC3(C)C)C(C)(C)C[C@H](O)C1
- L-dehydroascorbate: CHEBI:58539; formula C6H5O6, charge -1; SMILES O=C1O[C-]([C@@H](O)CO)C(=O)C1=O
- H2O [water]: CHEBI:15377; formula H2O, charge 0; SMILES O
Reaction SMILES (left to right): CC(/C=C/C=C(C)/C=C/[C@@]12O[C@]1(C)C[C@@H](O)CC2(C)C)=C\C=C\C=C(C)\C=C\C=C(C)\C=C\[C@@]12O[C@]1(C)C[C@@H](O)CC2(C)C.[H][C@]1([C@@H](O)CO)OC(=O)C(O)=C1[O-]>>CC1=C(/C=C/C(C)=C/C=C/C(C)=C/C=C/C=C(C)/C=C/C=C(C)/C=C/[C@@]23O[C@]2(C)C[C@@H](O)CC3(C)C)C(C)(C)C[C@H](O)C1.O=C1O[C-]([C@@H](O)CO)C(=O)C1=O.[H]O[H]
Status: approved, chemically balanced.

Enzymes curated in Swiss-Prot (1 proteins, 1 organisms):
- Lactuca sativa (Garden lettuce): VDE1, Violaxanthin de-epoxidase, chloroplastic (Q40251; experimental; PMID:8692813)

Literature: PMID:8692813

These participants make up RHEA:15353: all-trans-violaxanthin + L-ascorbate = all-trans-antheraxanthin + L-dehydroascorbate + H2O
Cross-references: MetaCyc RXN-7984; KEGG R07178
Comment: RHEA:15353 part of RHEA:32371 Published in: "Chemical and mutational modification of histidines in violaxanthinde-epoxidase from Spinacia oleracea." Emanuelsson A.K., Eskling M., Aakerlund H.-E. Physiol. Plantarum 119:97-104(2003)
